Terminal cytochrome C oxidases copy (SEED subsystem)

Functional roles, each with the reactions it catalyses.

Alternative cytochrome c oxidase polypeptide CoxM (EC 1.9.3.1)
  O2 + 4 Cytochrome c2+ <=> 2 H2O + 4 Cytochrome c3+ (rxn00058)
Alternative cytochrome c oxidase polypeptide CoxN (EC 1.9.3.1)
  O2 + 4 Cytochrome c2+ <=> 2 H2O + 4 Cytochrome c3+ (rxn00058)
Alternative cytochrome c oxidase polypeptide CoxO (EC 1.9.3.1)
  O2 + 4 Cytochrome c2+ <=> 2 H2O + 4 Cytochrome c3+ (rxn00058)
Alternative cytochrome c oxidase polypeptide CoxP (EC 1.9.3.1)
  O2 + 4 Cytochrome c2+ <=> 2 H2O + 4 Cytochrome c3+ (rxn00058)
Cytochrome c oxidase polypeptide I (EC 1.9.3.1)
  O2 + 4 Cytochrome c2+ <=> 2 H2O + 4 Cytochrome c3+ (rxn00058)
  0.5 O2 [inside] + 4 H+ [inside] + 2 Cytochrome c2+ [inside] <=> H2O [inside] + 4 H+ [outside] + 2 Cytochrome c3+ [inside] (rxn10043)
Cytochrome c oxidase polypeptide II (EC 1.9.3.1)
  O2 + 4 Cytochrome c2+ <=> 2 H2O + 4 Cytochrome c3+ (rxn00058)
  0.5 O2 [inside] + 4 H+ [inside] + 2 Cytochrome c2+ [inside] <=> H2O [inside] + 4 H+ [outside] + 2 Cytochrome c3+ [inside] (rxn10043)
Cytochrome c oxidase polypeptide IIA (EC 1.9.3.1)
  O2 + 4 Cytochrome c2+ <=> 2 H2O + 4 Cytochrome c3+ (rxn00058)
Cytochrome c oxidase polypeptide III (EC 1.9.3.1)
  O2 + 4 Cytochrome c2+ <=> 2 H2O + 4 Cytochrome c3+ (rxn00058)
  0.5 O2 [inside] + 4 H+ [inside] + 2 Cytochrome c2+ [inside] <=> H2O [inside] + 4 H+ [outside] + 2 Cytochrome c3+ [inside] (rxn10043)
Cytochrome c oxidase polypeptide IV(EC 1.9.3.1)
  O2 + 4 Cytochrome c2+ <=> 2 H2O + 4 Cytochrome c3+ (rxn00058)
Cytochrome c oxidase polypeptide VIIc, mitochondrial precursor (EC 1.9.3.1)
  O2 + 4 Cytochrome c2+ <=> 2 H2O + 4 Cytochrome c3+ (rxn00058)
Cytochrome c oxidase polypeptide VIa-liver, mitochondrial precursor (EC 1.9.3.1)
  O2 + 4 Cytochrome c2+ <=> 2 H2O + 4 Cytochrome c3+ (rxn00058)
Cytochrome c oxidase polypeptide Va, mitochondrial precursor (EC 1.9.3.1)
  O2 + 4 Cytochrome c2+ <=> 2 H2O + 4 Cytochrome c3+ (rxn00058)
Cytochrome c oxidase polypeptide Vb, mitochondrial precursor (EC 1.9.3.1)
  O2 + 4 Cytochrome c2+ <=> 2 H2O + 4 Cytochrome c3+ (rxn00058)
Cytochrome c oxidase subunit 2a (EC 1.9.3.1)
  O2 + 4 Cytochrome c2+ <=> 2 H2O + 4 Cytochrome c3+ (rxn00058)
Cytochrome c oxidase subunit CcoN (EC 1.9.3.1)
  O2 + 4 Cytochrome c2+ <=> 2 H2O + 4 Cytochrome c3+ (rxn00058)
Cytochrome c oxidase subunit CcoO (EC 1.9.3.1)
  O2 + 4 Cytochrome c2+ <=> 2 H2O + 4 Cytochrome c3+ (rxn00058)
Cytochrome c oxidase subunit CcoP (EC 1.9.3.1)
  O2 + 4 Cytochrome c2+ <=> 2 H2O + 4 Cytochrome c3+ (rxn00058)
Cytochrome c oxidase subunit CcoQ (EC 1.9.3.1)
  O2 + 4 Cytochrome c2+ <=> 2 H2O + 4 Cytochrome c3+ (rxn00058)
Cytochrome c oxidase, subunit IV (EC 1.9.3.1)
  O2 + 4 Cytochrome c2+ <=> 2 H2O + 4 Cytochrome c3+ (rxn00058)
  0.5 O2 [inside] + 4 H+ [inside] + 2 Cytochrome c2+ [inside] <=> H2O [inside] + 4 H+ [outside] + 2 Cytochrome c3+ [inside] (rxn10043)
cb-type cytochrome c oxidase subunit IV [EC:1.9.3.1]
  O2 + 4 Cytochrome c2+ <=> 2 H2O + 4 Cytochrome c3+ (rxn00058)
Copper-containing nitrite reductase (EC 1.7.2.1)
  H2O + NO + Oxidized azurin <=> H+ + Nitrite + Reduced azurin (rxn05890)
quinol oxidase polypeptide I QoxB (EC:1.9.3.-)
  0.5 O2 [inside] + 2.5 H+ [inside] + Ubiquinol-8 [inside] => H2O [inside] + 2.5 H+ [outside] + Ubiquinone-8 [inside] (rxn10113)
quinol oxidase polypeptide II QoxA (EC:1.9.3.-)
  0.5 O2 [inside] + 2.5 H+ [inside] + Ubiquinol-8 [inside] => H2O [inside] + 2.5 H+ [outside] + Ubiquinone-8 [inside] (rxn10113)
quinol oxidase polypeptide III QoxC (EC:1.9.3.-)
  0.5 O2 [inside] + 2.5 H+ [inside] + Ubiquinol-8 [inside] => H2O [inside] + 2.5 H+ [outside] + Ubiquinone-8 [inside] (rxn10113)
quinol oxidase polypeptide IV QoxD (EC:1.9.3.-)
  0.5 O2 [inside] + 2.5 H+ [inside] + Ubiquinol-8 [inside] => H2O [inside] + 2.5 H+ [outside] + Ubiquinone-8 [inside] (rxn10113)
Copper-translocating P-type ATPase (EC 3.6.3.4)
  H2O [inside] + ATP [inside] + Cu2+ [inside] => ADP [inside] + Phosphate [inside] + Cu2+ [outside] + H+ [inside] (rxn05528)
  H2O [inside] + ATP [inside] + Cu2+ [outside] => ADP [inside] + Phosphate [inside] + Cu2+ [inside] + H+ [inside] (rxn10481)

Class: Respiration > Electron accepting reactions